# CHMP2A
Organism: Homo sapiens

Complexes listed under this subunit:
CHMP2A, CHMP3 [PDB; PDB:7zcg, PDB:7zch]